Organism: Bacteria and Archaea
Source: COG database 2024

Orthologous groups:
- Rfe: UDP-N-acetylmuramyl pentapeptide phosphotransferase/UDP-N-acetylglucosamine-1-phosphate transferase/archaeal AglH (COG0472; category cell wall/membrane/envelope biogenesis; PMID 27822701; PDB 4J72)
- MurG: UDP-N-acetylglucosamine:LPS N-acetylglucosamine transferase (COG0707; category cell wall/membrane/envelope biogenesis; PDB 1F0K)
- MurA: UDP-N-acetylglucosamine enolpyruvyl transferase (COG0766; category cell wall/membrane/envelope biogenesis; PDB 1A2N)
- MurE: UDP-N-acetylmuramyl tripeptide synthase (COG0769; category cell wall/membrane/envelope biogenesis; PDB 1E8C)
- MurF: UDP-N-acetylmuramyl pentapeptide synthase (COG0770; category cell wall/membrane/envelope biogenesis; PDB 4CVK)
- MurD: UDP-N-acetylmuramoylalanine-D-glutamate ligase (COG0771; category cell wall/membrane/envelope biogenesis; PDB 1E0D)
- MurC: UDP-N-acetylmuramate-alanine ligase MurC and related ligases, MurC/Mpl family (COG0773; category cell wall/membrane/envelope biogenesis; PDB 2F00)
- Alr: Alanine racemase (COG0787; category cell wall/membrane/envelope biogenesis; PDB 1BD0)
- MurI: Glutamate racemase (COG0796; category cell wall/membrane/envelope biogenesis; PDB 1B73)
- MurB: UDP-N-acetylenolpyruvoylglucosamine reductase (COG0812; category cell wall/membrane/envelope biogenesis; PDB 2MBR)
- DdlA: D-alanine-D-alanine ligase or related ATP-grasp enzyme (COG1181; category cell wall/membrane/envelope biogenesis, general function prediction only; PDB 1E4E)

Pathway or functional system: Mureine biosynthesis
